Organism: Homo sapiens
Source: UniProt tissue, tissue

Members (8):
1. SLC22A1, SLC22A4, SLC22A6, SLCO1A2, SLCO1B1, SLCO1B3, SLCO2A1, SLCO2B1

Category: Basal membrane of Sertoli cells